Outline of a possible pathway for the phosphinecatalyzed synthesis of oxygen heterocycles from hydroxy-2-alkynoates
Phosphine-Catalyzed Enantioselective Synthesis of Oxygen Heterocycles. Ying Kit Chung, et al. Angew Chem Int Ed Engl. ;48(12):2225-2227. PMC2747790, Scheme 1
